# anaerobic respiration -- electron donors reaction list (ANARESPDON-PWY)

Organism: Pseudomonas aeruginosa PAO1
Source: PAMDB

## Proteins
Formate dehydrogenase, nitrate-inducible, iron-sulfur subunit (fdnH, PA4811); Formate dehydrogenase, nitrate-inducible, cytochrome b556(fdn) subunit (fdnI, PA4810); probable NADH-ubiquinone/plastoquinone oxidoreductase (PA1883); probable FAD-dependent glycerol-3-phosphate dehydrogenase (PA3025); ferredoxin I (fdxA, PA3621)

## Metabolites
Hydrogen ion; Hydrogen (gas); FAD; NADH; NAD+; FADH2; Carbon dioxide; formate; pyruvate; (S)-lactate; glycerone phosphate; sn-glycerol 3-phosphate; ubiquinol-8; Ubiquinone-8